L-threonyl-L-threonine + H2O = 2 L-threonine
Rhea reaction RHEA:67360

Participants:
- L-threonyl-L-threonine [Thr-Thr zwitterion]: CHEBI:169953; formula C8H16N2O5, charge 0; SMILES C[C@@H](O)[C@H]([NH3+])C(=O)N[C@H](C(=O)[O-])[C@@H](C)O
- H2O [water]: CHEBI:15377; formula H2O, charge 0; SMILES O
- 2 x L-threonine [L-threonine zwitterion]: CHEBI:57926; formula C4H9NO3, charge 0; SMILES C[C@@H](O)[C@H]([NH3+])C(=O)[O-]
Reaction SMILES (left to right): C[C@@H](O)[C@H]([NH3+])C(=O)N[C@H](C(=O)[O-])[C@@H](C)O.[H]O[H]>>C[C@@H](O)[C@H]([NH3+])C(=O)[O-].C[C@@H](O)[C@H]([NH3+])C(=O)[O-]
Status: approved, chemically balanced.
Specific form of: an L-aminoacyl-L-amino acid + H2O = 2 an L-alpha-amino acid (RHEA:48940)

Enzymes curated in Swiss-Prot (5 proteins, 5 organisms):
- Mus musculus (Mouse): Cndp2, Cytosolic non-specific dipeptidase (Q9D1A2; physiological direction left-to-right; experimental; PMID:31587987)
- Bos taurus (Bovine): CNDP2, Cytosolic non-specific dipeptidase (Q3ZC84; physiological direction left-to-right; by similarity)
- Homo sapiens (Human): CNDP2, Cytosolic non-specific dipeptidase (Q96KP4; physiological direction left-to-right; by similarity)
- Pongo abelii (Sumatran orangutan) (Pongo pygmaeus abelii): CNDP2, Cytosolic non-specific dipeptidase (Q5R432; physiological direction left-to-right; by similarity)
- Rattus norvegicus (Rat): Cndp2, Cytosolic non-specific dipeptidase (Q6Q0N1; physiological direction left-to-right; by similarity)

Literature: PMID:31587987
